Emcn (MGI:MGI:1891716)
Organism: Mus musculus
Type: Gene Ontology causal activity model

Annotated activities:
- Emcn acts causally upstream of or within hematopoietic stem cell homeostasis [mutant phenotype: PMID 26880577]
Other statements:
- Emcn (located in membrane) [author statement supported by traceable reference: PMID 9864158]